CFHR4: innate immunity interactions
Curated in InnateDB. Organism: Homo sapiens.

- CRP interacts with CFHR4 (physical association). solid phase assay, PMID 19084272; surface plasmon resonance, PMID 19084272